BLM-RAD51L3-XRCC2 complex
Homo sapiens, CORUM

Interaction between BLM and RAD51L3 is mediated through the N-terminal domain of BLM. RAD51L3-XRCC2 complex stimulates ability of BLM to disrupt Holliday junction structures.

Functions: nucleus; DNA repair
Disease: BLM is involved in Bloom's syndrome (BS).
Purification: anti bait coimmunoprecipitation
Reference: PMID 12975363

Subunits (3):
- XRCC2 (X-ray repair cross complementing 2): DNA repair protein XRCC2
- RAD51D (RAD51 paralog D): DNA repair protein RAD51 homolog 4
- BLM (BLM RecQ like helicase): RecQ-like DNA helicase BLM
